EC 3.4.24.56: insulysin (BRENDA) (part 1 of 10)
Reaction: Degradation of insulin, glucagon and other polypeptides. No action on proteins
Class: Hydrolases > Acting on peptide bonds (peptidases) > Metalloendopeptidases
Synonyms: More, Insulinase, Insulin protease, Insulin proteinase, Insulin-degrading enzyme, Insulin-degrading neutral proteinase, Insulin-specific protease, Insulin-glucagon protease, Metalloinsulinase, IDE, EC 3.4.22.11, EC 3.4.99.10, EC 3.4.99.45, Insulysin, ADE, amyloid degrading enzyme, gamma-endorphin-generating enzyme, insulin degrading enzyme, cgd6_5510, INS20-19, pitrilysin metallopeptidase 1, Pitrm1

Protein in Homo sapiens: studied in [Ding 1992, Affholter 1988, Duckworth 1990, Becker 1995, Rawlings 1991a, Kolb 1980, Ebrahim 1991, Perlman 1993, Authier 1994, Li 2006a, Leissring 2004, Li 2006b, Lynch 2006, Shen 2006, Gao 2004, Fawcett 2007, Hersh 2006, Hwang 2007, Jee 2007, Radulescu 2007, Bernstein 2008, Grasso 2007, Li 2007, Qiu 2006, Zhao 2007]; studied in [Marlowe 2006, Malito 2008, Weirich 2008, Qin 2008, Ciaccio 2009, Miners 2008, Zhao 2009, Du 2009, Radulescu 2010, Wang 2009, Amata 2009, Manolopoulou 2009, Ralat 2009, Guo 2010, Bernstein 2009, Cabrol 2009, Carrasquillo 2010, Zhang 2010, Hulse 2009, Song 2011, Ralat 2011a, Bora 2010b, Ralat 2011b, Kummer 2012]; human [Chesneau 2000, Kurochkin 2001]; healthy individuals and patients with Alzheimers disease with cerebral amyloid angiopathy [Morelli 2005]; IDE (P14735) (isoform IDE-15a using the canonical exon 15a; identification of six distinct enzyme transcripts, in isoform IDE-15b exon 15b replaces the canonical exon 15a) [Farris 2005]; patients with diabetes [Duckworth 2004]; IDE (P14735) [Im 2007, Bora 2010a, Grasso 2015a, Charton 2014, Tundo 2013, McCord 2013, Krasinski 2018, Sharma 2015, Kurochkin 2017, Stefanidis 2018, Hubin 2016, Ivancic 2018, Grasso 2015b, Zhang 2018, Tundo 2016, Durham 2015, Maianti 2019]; chromosome 10-linked Alzheimer disease families [Kim 2007]; Finnish population [Vepsaelaeinen 2007]; patients with sporadic and familial Alzheimer's disease [Dorfman 2010]; Chinese Han populations [Zuo 2009]; Chinese population [Lu 2009]; BACE2 (Q9Y5Z0) (cf. EC 3.4.23.45) [Abdul-Hay 2012]; PITRM1 (Q5JRX3) [Smith-Carpenter 2018]
Reaction and mechanism in Homo sapiens: Degradation of insulin, glucagon and other polypeptides. No action on proteins (Glu111 serves as a base to activate a catalytic water molecule within the active site of the enzyme, mediating peptide hydrolysis, mutation of this residue to glutamine renders IDE inactive, the catalytic water that is coordinated by a zinc ion also interacts with a glutamate residue, which serves as the general acid/base catalyst, catalytic mechanism) [Im 2007]; Degradation of insulin, glucagon and other polypeptides. No action on proteins (reaction mechanism, active-site model, detailed overview) [Amata 2009]; Degradation of insulin, glucagon and other polypeptides. No action on proteins (molecular basis of catalytic chamber-assisted unfolding and cleavage of human insulin by human insulin-degrading enzyme, IDE utilizes the interaction of its exosite with the N-terminus of the insulin A chain, overview. The unique size, shape, charge distribution, and exosite of the IDE catalytic chamber contribute to its high affinity for insulin) [Manolopoulou 2009]; Degradation of insulin, glucagon and other polypeptides. No action on proteins (ability of substrates to properly anchor their N-terminus to the exosite of IDE and undergo a conformational switch upon binding to the catalytic chamber of IDE can also contribute to the selective degradation of structurally related growth factors. The high dipole moment of substrates complements the charge distribution of the IDE catalytic chamber for the substrate selectivity) [Guo 2010]
Natural substrates and products in Homo sapiens: insulin + H2O -> ? (implicated in the process of membrane fusion and cell development) [Becker 1995]; insulin + H2O -> ? (insulin degradation) [Becker 1995]; insulin + H2O -> ? (the enzyme may play a general role in hormone metabolism and cellular regulation) [Becker 1995]; insulin + H2O -> ? (insulin degrading enzyme is unlikely to be the relevant enzyme for endosomal proteolysis of internalized insulin in liver parenchyma) [Authier 1994]; enzyme can degrade cleaved mitochondrial targeting sequences, role of enzyme within mitochondria [Leissring 2004]; insulin + H2O -> ? (IDE is involved in the cellular insulin metabolism, insulin inhibits protein degradation via an interaction with IDE, regulation of protein degradation by insulin-degrading enzyme, overview) [Fawcett 2007]; amyloid beta-peptide + H2O -> ? (degradation, role for insulysin in regulating amyloid beta peptide levels in the brain) [Hersh 2006]; insulin + H2O -> ? (degradation, insulin internalized into Hep-G2 cells is able cross-link with intracellular insulysin) [Hersh 2006]; insulin + H2O -> ? (degradation, tissue-specific regulation, overview) [Hwang 2007]; regulation of enzyme expression in the liver, overview [Jee 2007]; insulin + H2O -> ? (degradation, insulin occurs only in grade 3 tumors, whereas grade 2 carcinomas and the normal mammary gland are each insulin-negative, overview) [Radulescu 2007]; amyloid beta-peptide + H2O -> ? (degradation, IDE has no effect on the secreted ectodomain of the amyloid precursor protein derivative generated by alpha-secretase) [Im 2007]; amyloid beta-peptide + H2O -> ? (degradation, amyloid beta-peptide is the key component of Alzheimer disease-associated senile plaques, genetic linkage and association of Alzheimer disease on chromosome 10q23-24 in the region harboring the IDE gene, chromosome 10-linked Alzheimer disease families show decreased enzyme activity, overview) [Kim 2007]; insulin + H2O -> ? (degradation) [Kim 2007, Vepsaelaeinen 2007, Li 2007, Zhao 2007]; the insulin-degrading enzyme is genetically associated with Alzheimer's disease in the Finnish population, overview [Vepsaelaeinen 2007]; amylin + H2O -> ? (degradation) [Li 2007, Qiu 2006]; amyloid beta-peptide + H2O -> ? (degradation) [Li 2007, Qiu 2006]; Glucagon + H2O -> ? (degradation) [Li 2007]; the human enzyme interacts with Varicella-zoster virus glycoprotein E, gE, facilitating viral infection and cell-to-cell spread of the virus, and thus serving as a cellular receptor for the virus, the binding region of the viral protein is located at amino acids 32 to 71 of gE, deletion of this sequence leads to loss of binding ability, overview, the secondary structure of the IDE binding domain is likely important for its interaction with IDE [Li 2007]
Natural substrates and products in Homo sapiens: insulin + H2O -> ? (degradation, reduced insulin degradation leads to type 2 diabetes, regulation, overview) [Qiu 2006]; hyperinsulinemia is probably elevated through insulin's competitition with amyloid beta-peptide for the enzyme, IDE deficiency might be involved in development of Alzheimer's disease, regulation, overview [Qiu 2006]; membrane-bound, but not cytosolic, enzyme selectively decreases during hippocampal development from mild cognitive impairment to mild to severe Alzheimer's disease, overview [Zhao 2007]; no association of IDE haplotypes with the risk of dementia, IDE may be indirectly related to dementia via its regulation of insulin levels, but it is not a major gene for Alzheimers disease [Marlowe 2006]; amyloid beta + H2O -> amyloid beta peptide fragments [Du 2009, Ralat 2009, Guo 2010, Cabrol 2009, Carrasquillo 2010, Zhang 2010]; insulin + H2O -> insulin peptide fragments [Du 2009, Amata 2009, Manolopoulou 2009, Ralat 2009, Guo 2010, Cabrol 2009, Carrasquillo 2010, Zhang 2010]; amyloid beta40 + H2O -> amyloid beta40 peptide fragments (Abeta40, an Alzheimer amyloid beta peptide) [Bora 2010a]; amyloid beta42 + H2O -> amyloid beta42 peptide fragments (Abeta42, an Alzheimer amyloid beta peptide) [Bora 2010a]; amylin + H2O -> amylin peptide fragments (identification of cleavage sites by mass spectrometry and NMR. The presence of a disulfide bond in amylin allows IDE to cut at an additional site in the middle of the peptide, amino acids 18-19, binding structure, overview) [Guo 2010]; epidermal growth factor + H2O -> epidermal growth factor peptide fragments (identification of cleavage sites by mass spectrometry and NMR) [Guo 2010]; insulin-like growth factor-II + H2O -> insulin-like growth factor-II peptide fragments (identification of cleavage sites by mass spectrometry and NMR) [Guo 2010]; IDE is involved in the clearance of many bioactive peptide substrates, including insulin and amyloid beta, peptides vital to the development of diabetes and Alzheimer's disease, respectively. IDE can also rapidly degrade hormones that are held together by intramolecular disulfide bond(s) without their reduction. Furthermore, IDE exhibits a remarkable ability to preferentially degrade structurally similar peptides such as the selective degradation of insulin-like growth factor-II and transforming growth factor-alpha, TGF-alpha, over IGF-I and epidermal growth factor, respectively. IDE cleaves its substrates at multiple sites in a biased stochastic manner [Guo 2010]
Natural substrates and products in Homo sapiens: reduced amylin + H2O -> reduced amylin peptide fragments (identification of cleavage sites by mass spectrometry) [Guo 2010]; transforming growth factor-alpha + H2O -> transforming growth factor-alpha peptide fragments (identification of cleavage sites by mass spectrometry) [Guo 2010]; beta-endorphin + H2O -> gamma-endorphin + ? [Bernstein 2009]; Glucagon + H2O -> ? [Bernstein 2009]; insulin + H2O -> insulin peptide fragments (high specificity) [Bernstein 2009]; insulin-like growth factor I + H2O -> insulin-like growth factor I peptide fragments [Bernstein 2009]; insulin-like growth factor II + H2O -> insulin-like growth factor II peptide fragments [Bernstein 2009]; IDE is a neutral thiol metalloprotease [Bernstein 2009]; insulin-like peptide 3 + H2O -> processed insulin-like peptide 3 + WSTEA (IDE cleaves the peptide bond between R26 and W27 of the B-chain, and releases a pentapeptide, WSTEA, from the C-terminal of the B-chain) [Zhang 2010]; amylin + H2O -> amylin peptide fragments [Hulse 2009]; glucagon + H2O -> glucagon peptide fragments [Hulse 2009]; insulin + H2O -> insulin peptide fragments (rapid degradation into inactive peptide fragments) [Hulse 2009]; insulin + H2O -> ? [Grasso 2015a, Charton 2014, Tundo 2013, McCord 2013]; amyloid alpha-peptide + H2O -> ? [Charton 2014]; amyloid beta-peptide + H2O -> ? [Tundo 2013, McCord 2013]; Abeta42 + H2O -> ? [Krasinski 2018]; amyloid beta + H2O -> ? (role of insulin-degrading enzyme in the intracytosolic clearance of amyloid beta and other amyloid-like peptides) [Kurochkin 2017]; amyloid-beta + H2O -> ? (activity is driven by the dynamic equilibrium between Abeta monomers and higher ordered aggregates. Met35-Val36 is a cleavage site in the amyloid-beta sequence. Amyloid-beta fragments resulting from cleavage by insulin-degrading enzyme form non-toxic amorphous aggregates) [Hubin 2016]; the enzyme selectively degrades biologically important substrates associated with type 2 diabetes and Alzheimer's disease [Ivancic 2018]; insulin + H2O -> ? (in HEK cells the enzyme has little impact on insulin clearance) [Durham 2015]; Glucagon + H2O -> ? (the enzyme modulates blood glucose levels by cleaving insulin, a hormone that promotes glucose clearance. It also degrades glucagon, a hormone that elevates glucose levels and opposes the effect of insulin) [Maianti 2019]; insulin + H2O -> ? (the enzyme modulates blood glucose levels by cleaving insulin, a hormone that promotes glucose clearance. It also degrades glucagon, a hormone that elevates glucose levels and opposes the effect of insulin) [Maianti 2019]
Substrates and products in Homo sapiens: Insulin + H2O -> Hydrolyzed insulin (much better degradation than insulin growth factor II) [Ding 1992]; Insulin growth factor II + H2O -> ? [Ding 1992]; Insulin + H2O -> Hydrolyzed insulin [Affholter 1988, Duckworth 1990, Becker 1995, Rawlings 1991a, Ebrahim 1991, Perlman 1993, Authier 1994]; Atrial natriuretic factor + H2O -> ? [Becker 1995]; Glucagon + H2O -> Hydrolyzed glucagon [Becker 1995]; Oxidatively damaged hemoglobin + H2O -> ? [Becker 1995]; Transforming growth factor + H2O -> ? [Becker 1995]; Insulin + H2O -> Hydrolyzed insulin (specific for insulin; product: degradation products are smaller than the A-chain of insulin) [Kolb 1980]; fructose 1,6-bisphosphatase [Kolb 1980]; hexosephosphate isomerase [Kolb 1980]; aldolase [Kolb 1980]; no inactivation of: lactate dehydrogenase [Kolb 1980]; thyroid-stimulating hormone [Kolb 1980]; prolactin [Kolb 1980]; hexokinase [Kolb 1980]; not: growth hormone [Kolb 1980]; the conserved glutamate in the zinc-binding site of human enzyme is a major catalytic residue, while a conserved cysteine in this region is not essential for catalysis [Perlman 1993]; amyloid beta-protein + H2O -> ? [Chesneau 2000, Morelli 2005, Farris 2005, Lynch 2006, Shen 2006]; amylin + H2O -> ? [Kurochkin 2001, Shen 2006]; atrial natriuretic peptide + H2O -> ? [Kurochkin 2001]; beta-amyloid protein + H2O -> ? [Kurochkin 2001]; beta-endorphin + H2O -> ? [Kurochkin 2001]; calcitonin + H2O -> ? [Kurochkin 2001]; Glucagon + H2O -> ? [Kurochkin 2001, Shen 2006, Durham 2015, Maianti 2019]; haemoglobin + H2O -> ? (damaged haemoglobin oxidatively degraded) [Kurochkin 2001]; insulin + H2O -> ? [Kurochkin 2001, Farris 2005, Lynch 2006, Fawcett 2007, Stefanidis 2018, Ivancic 2018, Tundo 2016, Durham 2015, Maianti 2019]; Lysozyme + H2O -> ? (degradation of oxidatively damaged lysozyme) [Kurochkin 2001]; does not act on glucagon-like peptide 1, nerve growth factor, somatostatin, bradykinin, vasopressin, platelet-derived growth factor, and vasoactive intestinal peptide, proinsulin, epidermal growth factor and IGF-I bind to the enzyme but are not efficiently degraded [Kurochkin 2001]; transforming growth factor alpha + H2O -> ? [Kurochkin 2001]; amyloid beta-protein A21G + H2O -> ? (Flemish genetic variant) [Morelli 2005]; amyloid beta-protein E22K + H2O -> ? (Italian genetic variant) [Morelli 2005]; amyloid beta-protein E22Q + H2O -> ? (Dutch genetic variant) [Morelli 2005]; peptide containing the mitochondrial targeting sequence of E1alpha subunit of human pyruvate dehydrogenase + H2O -> ? (hydrolysis occurs at several sites) [Leissring 2004]
Substrates and products in Homo sapiens: Insulin B-chain + H2O -> ? [Shen 2006]; amyloid beta-peptide + H2O -> ? (degradation) [Hersh 2006, Kim 2007]; insulin + H2O -> ? (degradation) [Hersh 2006, Hwang 2007, Radulescu 2007, Qiu 2006]; (7-methoxycoumarin-4-yl)acetyl-RPPGFSAFK-2,4-dinitrophenyl + H2O -> ? [Im 2007, Miners 2008, Ralat 2011a, Kummer 2012]; amyloid beta-peptide1-40 + H2O -> ? (degradation) [Im 2007]; o-aminobenzoic acid-GGFLRKHGQ-ethylenediamine-2,4-dinitrophenyl + H2O -> ? [Im 2007]; insulin + H2O -> ? (bovine substrate, degradation, identification of clevage sites in the alpha- and beta-chains, and of the produced proteolytic fragments by AP/MALDI-mass spectrometry, method evaluation, overview) [Grasso 2007]; IDE has a preference for basic or hydrophobic amino acids at the carboxyl side of cleavage sites, overview, the catalytic domain of IDE is located in the amino subunit [Li 2007]; the enzyme is a neutral thiol metalloprotease with the active site sequence HEXXH [Qiu 2006]; 7-methoxycoumarin-4-ylacetyl-NPPGFSAFK-2,4-dinitrophenyl + H2O -> ? [Malito 2008]; bradykinin + H2O -> ? (cleavage at Pro/Phe site) [Malito 2008]; kallidin + H2O -> ? (cleavage at Pro/Phe site) [Malito 2008]; amyloid beta1-40 + H2O -> ? [Ciaccio 2009]; Dabcyl-Tyr-Glu-Val-His-His-Gln-Lys-Leu-Val-Phe-Phe-Ala-Glu-Asp-Val-Gly-Glu(EDANS)-NH2 + H2O -> ? (fluorogenic derivative of amyloid beta containing residues 10-25) [Ciaccio 2009]; somatostatin + H2O -> ? (cleavage at Phe6-Phe7 bond) [Ciaccio 2009]; amyloid beta40 + H2O -> amyloid beta40 peptide fragments (an Alzheimer amyloid beta peptide) [Bora 2010a]; amyloid beta42 + H2O -> amyloid beta42 peptide fragments (an Alzheimer amyloid beta peptide) [Bora 2010a]; active site structure of IDE, overview. Interactions of the two full-length Alzheimer amyloid beta peptides, Abeta40 and Abeta42, with the fully active form of IDE through unrestrained, all-atom molecular dynamics simulations, using free and small fragment-bound, Asp1-Glu3 and Lys16-Asp23 of Abeta40 and Asp1-Glu3 and Lys16-Glu22 of Abeta42, mutated forms of IDE and NMR structures of the full-length Abeta40 and Abeta42, overview. In comparison to Abeta40, Abeta42 is more flexible and interacts through a smaller number, 17-22, of hydrogen bonds in the catalytic chamber of IDE. Both the substrates adopt more beta-sheet character in the IDE environment. Hydrogen bonding interactions between IDE and substrates amyloidbeta40 and amyloidbeta42, overview [Bora 2010a]; CH3NH-Ala-Ala-Ala-CONHCH3 + H2O -> ? (energetic profile of proteolysis mechanism of IDE) [Amata 2009]

References:
[Ding 1992] Ding, L.; Becker, A.B.; Suzuki, A.; Roth, R.A. Comparison of the enzymatic and biochemical properties of human insulin-degrading enzyme and Escherichia coli protease III (1992), J. Biol. Chem., 267, 2414-2420.
[Affholter 1988] Affholter, J.A.; Fried, V.A.; Roth, R.A. Human insulin-degrading enzyme shares structural and functional homologies with E. coli protease III (1988), Science, 242, 1415-1418.
[Duckworth 1990] Duckworth, W.C.; Hamel, F.G.; Bennett, R.; Ryan, M.P.; Roth, R.A. Human red blood cell insulin-degrading enzyme and rat skeletal muscle insulin protease share antigenic sites and generate identical products from insulin (1990), J. Biol. Chem., 265, 2984-2987.
[Becker 1995] Becker, A.B.; Roth, R.A. Insulysin and pitrilysin: insulin-degrading enzymes of mammals and bacteria (1995), Methods Enzymol., 248, 693-703.
[Rawlings 1991a] Rawlings, N.D.; Barrett, A.J. Homologues of insulinase, a new superfamily of metalloendopeptidases (1991), Biochem. J., 275, 389-391.
[Kolb 1980] Kolb, H.J.; Standl, E. Purification to homogeneity of an insulin-degrading enzyme from human erythrocytes (1980), Hoppe-Seyler's Z. Physiol. Chem., 361, 1029-1039.
[Ebrahim 1991] Ebrahim, A.; Hamel, F.G.; Bennett, R.G.; Duckworth, W.C. Identification of the metal associated with the insulin degrading enzyme (1991), Biochem. Biophys. Res. Commun., 181, 1398-1406.
[Perlman 1993] Perlman, R.K.; Gehm, B.D.; Kuo, W.L.; Rosner, M.R. Functional analysis of conserved residues in the active site of insulin-degrading enzyme (1993), J. Biol. Chem., 268, 21538-21544.
[Authier 1994] Authier, F.; Rachubinski, R.A.; Posner, B.I.; Bergeron, J.M. Endosomal proteolysis of insulin by an acidic thiol metalloprotease unrelated to insulin degrading enzyme (1994), J. Biol. Chem., 269, 3010-3016.
[Chesneau 2000] Chesneau, V.; Vekrellis, K.; Rosner, M.R.; Selkoe, D.J. Purified recombinant insulin-degrading enzyme degrades amyloid beta-protein but does not promote its oligomerization (2000), Biochem. J., 351, 509-516.
[Kurochkin 2001] Kurochkin, I.V. Insulin-degrading enzyme: embarking on amyloid destruction (2001), Trends Biochem. Sci., 26, 421-425.
[Morelli 2005] Morelli, L.; Llovera, R.E.; Alonso, L.G.; Frangione, B.; de Prat-Gay, G.; Ghiso, J.; Castano, E.M. Insulin-degrading enzyme degrades amyloid peptides associated with British and Danish familial dementia (2005), Biochem. Biophys. Res. Commun., 332, 808-816.
[Li 2006a] Li, P.; Kuo, W.L.; Yousef, M.; Rosner, M.R.; Tang, W.J. The C-terminal domain of human insulin degrading enzyme is required for dimerization and substrate recognition (2006), Biochem. Biophys. Res. Commun., 343, 1032-1037.
[Leissring 2004] Leissring, M.A.; Farris, W.; Wu, X.; Christodoulou, D.C.; Haigis, M.C.; Guarente, L.; Selkoe, D.J. Alternative translation initiation generates a novel isoform of insulin-degrading enzyme targeted to mitochondria (2004), Biochem. J., 383, 439-446.
[Farris 2005] Farris, W.; Leissring, M.A.; Hemming, M.L.; Chang, A.Y.; Selkoe, D.J. Alternative splicing of human insulin-degrading enzyme yields a novel isoform with a decreased ability to degrade insulin and amyloid beta-protein (2005), Biochemistry, 44, 6513-6525.
[Li 2006b] Li, Q.; Ali, M.A.; Cohen, J.I. Insulin degrading enzyme is a cellular receptor mediating Varicella-zoster virus infection and cell-to-cell spread (2006), Cell, 127, 305-316.
[Duckworth 2004] Duckworth, W.C.; Fawcett, J.; Reddy, S.; Page, J.C. Insulin-degrading activity in wound fluid (2004), J. Clin. Endocrinol. Metab., 89, 847-851.
[Lynch 2006] Lynch, J.A.; George, A.M.; Eisenhauer, P.B.; Conn, K.; Gao, W.; Carreras, I.; Wells, J.M.; McKee, A.; Ullman, M.D.; Fine, R.E. Insulin degrading enzyme is localized predominantly at the cell surface of polarized and unpolarized human cerebrovascular endothelial cell cultures (2006), J. Neurosci. Res., 83, 1262-1270.
[Shen 2006] Shen, Y.; Joachimiak, A.; Rosner, M.R.; Tang, W.J. Structures of human insulin-degrading enzyme reveal a new substrate recognition mechanism (2006), Nature, 443, 870-874.
[Gao 2004] Gao, W.; Eisenhauer, P.B.; Conn, K.; Lynch, J.A.; Wells, J.M.; Ullman, M.D.; McKee, A.; Thatte, H.S.; Fine, R.E. Insulin degrading enzyme is expressed in the human cerebrovascular endothelium and in cultured human cerebrovascular endothelial cells (2004), Neurosci. Lett., 371, 6-11.
[Fawcett 2007] Fawcett, J.; Permana, P.A.; Levy, J.L.; Duckworth, W.C. Regulation of protein degradation by insulin-degrading enzyme: analysis by small interfering RNA-mediated gene silencing (2007), Arch. Biochem. Biophys., 468, 128-133.
[Hersh 2006] Hersh, L.B. The insulysin (insulin degrading enzyme) enigma (2006), Cell. Mol. Life Sci., 63, 2432-2434.
[Hwang 2007] Hwang, D.Y.; Seo, S.; Kim, Y.; Kim, C.; Shim, S.; Jee, S.; Lee, S.; Sin, J.; Cho, J.; Kang, B.; Jang, I.; Cho, J. Significant change in insulin production, glucose tolerance and ER stress signaling in transgenic mice coexpressing insulin-siRNA and human IDE (2007), Int. J. Mol. Med., 19, 65-73.
[Jee 2007] Jee, S.; Hwang, D.; Seo, S.; Kim, Y.; Kim, C.; Kim, B.; Shim, S.; Lee, S.; Sin, J.; Bae, C.; Lee, B.; Jang, M.; Kim, M.; Yim, S.; Jang, I.; Cho, J.; Chae, K. Microarray analysis of insulin-regulated gene expression in the liver: the use of transgenic mice co-expressing insulin-siRNA and human IDE as an animal model (2007), Int. J. Mol. Med., 20, 829-835.
[Radulescu 2007] Radulescu, R.T.; Hufnagel, C.; Luppa, P.; Hellebrand, H.; Kuo, W.L.; Rosner, M.R.; Harbeck, N.; Giersig, C.; Meindl, A.; Schmitt, M.; Weirich, G. Immunohistochemical demonstration of the zinc metalloprotease insulin-degrading enzyme in normal and malignant human breast: correlation with tissue insulin levels (2007), Int. J. Oncol., 30, 73-80.
[Im 2007] Im, H.; Manolopoulou, M.; Malito, E.; Shen, Y.; Zhao, J.; Neant-Fery, M.; Sun, C.Y.; Meredith, S.C.; Sisodia, S.S.; Leissring, M.A.; Tang, W.J. Structure of substrate-free human insulin-degrading enzyme (IDE) and biophysical analysis of ATP-induced conformational switch of IDE (2007), J. Biol. Chem., 282, 25453-25463.
[Kim 2007] Kim, M.; Hersh, L.B.; Leissring, M.A.; Ingelsson, M.; Matsui, T.; Farris, W.; Lu, A.; Hyman, B.T.; Selkoe, D.J.; Bertram, L.; Tanzi, R.E. Decreased catalytic activity of the insulin-degrading enzyme in chromosome 10-linked Alzheimer disease families (2007), J. Biol. Chem., 282, 7825-7832.
[Bernstein 2008] Bernstein, H.G.; Lendeckel, U.; Bukowska, A.; Ansorge, S.; Ernst, T.; Stauch, R.; Truebner, K.; Steiner, J.; Dobrowolny, H.; Bogerts, B. Regional and cellular distribution patterns of insulin-degrading enzyme in the adult human brain and pituitary (2008), J. Chem. Neuroanat., 35, 216-224.
[Grasso 2007] Grasso, G.; Rizzarelli, E.; Spoto, G. AP/MALDI-MS complete characterization of the proteolytic fragments produced by the interaction of insulin degrading enzyme with bovine insulin (2007), J. Mass Spectrom., 42, 1590-1598.
[Vepsaelaeinen 2007] Vepsaelaeinen, S.; Parkinson, M.; Helisalmi, S.; Mannermaa, A.; Soininen, H.; Tanzi, R.E.; Bertram, L.; Hiltunen, M. Insulin-degrading enzyme is genetically associated with Alzheimers disease in the Finnish population (2007), J. Med. Genet., 44, 606-608.
[Li 2007] Li, Q.; Krogmann, T.; Ali, M.A.; Tang, W.J.; Cohen, J.I. The amino terminus of varicella-zoster virus (VZV) glycoprotein E is required for binding to insulin-degrading enzyme, a VZV receptor (2007), J. Virol., 81, 8525-8532.
[Qiu 2006] Qiu, W.Q.; Folstein, M.F. Insulin, insulin-degrading enzyme and amyloid beta-peptide in Alzheimers disease: review and hypothesis (2006), Neurobiol. Aging, 27, 190-198.
[Zhao 2007] Zhao, Z.; Xiang, Z.; Haroutunian, V.; Buxbaum, J.D.; Stetka, B.; Pasinetti, G.M. Insulin degrading enzyme activity selectively decreases in the hippocampal formation of cases at high risk to develop Alzheimers disease (2007), Neurobiol. Aging, 28, 824-830.
[Marlowe 2006] Marlowe, L.; Peila, R.; Benke, K.S.; Hardy, J.; White, L.R.; Launer, L.J.; Myers, A. Insulin-degrading enzyme haplotypes affect insulin levels but not dementia risk (2006), Neurodegener. Dis., 3, 320-326.
[Malito 2008] Malito, E.; Ralat, L.A.; Manolopoulou, M.; Tsay, J.L.; Wadlington, N.L.; Tang, W.J. Molecular bases for the recognition of short peptide substrates and cysteine-directed modifications of human insulin-degrading enzyme (2008), Biochemistry, 47, 12822-12834.
[Weirich 2008] Weirich, G.; Mengele, K.; Yfanti, C.; Gkazepis, A.; Hellmann, D.; Welk, A.; Giersig, C.; Kuo, W.L.; Rosner, M.R.; Tang, W.J.; Schmitt, M. Immunohistochemical evidence of ubiquitous distribution of the metalloendoprotease insulin-degrading enzyme (IDE; insulysin) in human non-malignant tissues and tumor cell lines (2008), Biol. Chem., 389, 1441-1445.
[Qin 2008] Qin, W.; Jia, J. Down-regulation of insulin-degrading enzyme by presenilin 1 V97L mutant potentially underlies increased levels of amyloid beta 42 (2008), Eur. J. Neurosci., 27, 2425-2432.
[Ciaccio 2009] Ciaccio, C.; Tundo, G.R.; Grasso, G.; Spoto, G.; Marasco, D.; Ruvo, M.; Gioia, M.; Rizzarelli, E.; Coletta, M. Somatostatin: a novel substrate and a modulator of insulin-degrading enzyme activity (2009), J. Mol. Biol., 385, 1556-1567.
[Miners 2008] Miners, J.S.; Kehoe, P.G.; Love, S. Immunocapture-based fluorometric assay for the measurement of insulin-degrading enzyme activity in brain tissue homogenates (2008), J. Neurosci. Methods, 169, 177-181.
[Zhao 2009] Zhao, J.; Li, L.; Leissring, M.A. Insulin-degrading enzyme is exported via an unconventional protein secretion pathway (2009), Mol. Neurodegener., 4, 04.
[Dorfman 2010] Dorfman, V.B.; Pasquini, L.; Riudavets, M.; Lopez-Costa, J.J.; Villegas, A.; Troncoso, J.C.; Lopera, F.; Castano, E.M.; Morelli, L. Differential cerebral deposition of IDE and NEP in sporadic and familial Alzheimer's disease (2010), Neurobiol. Aging, 31, 1743-1757.
[Du 2009] Du, J.; Zhang, L.; Liu, S.; Zhang, C.; Huang, X.; Li, J.; Zhao, N.; Wang, Z. PPARgamma transcriptionally regulates the expression of insulin-degrading enzyme in primary neurons (2009), Biochem. Biophys. Res. Commun., 383, 485-490.
[Radulescu 2010] Radulescu, R.T.; Duckworth, W.C.; Levy, J.L.; Fawcett, J. Retinoblastoma protein co-purifies with proteasomal insulin-degrading enzyme: implications for cell proliferation control (2010), Biochem. Biophys. Res. Commun., 395, 196-199.
[Bora 2010a] Bora, R.P.; Prabhakar, R. Elucidation of interactions of Alzheimer amyloid beta peptides (Abeta40 and Abeta42) with insulin degrading enzyme: a molecular dynamics study (2010), Biochemistry, 49, 3947-3956.
[Zuo 2009] Zuo, X.; Jia, J. Promoter polymorphisms which modulate insulin degrading enzyme expression may increase susceptibility to Alzheimer's disease (2009), Brain Res., 1249, 1-8.
[Wang 2009] Wang, R.; Wang, S.; Malter, J.S.; Wang, D.S. Effects of 4-hydroxy-nonenal and Amyloid-beta on expression and activity of endothelin converting enzyme and insulin degrading enzyme in SH-SY5Y cells (2009), J. Alzheimers Dis., 17, 489-501.
[Amata 2009] Amata, O.; Marino, T.; Russo, N.; Toscano, M. Human insulin-degrading enzyme working mechanism (2009), J. Am. Chem. Soc., 131, 14804-14811.
[Manolopoulou 2009] Manolopoulou, M.; Guo, Q.; Malito, E.; Schilling, A.B.; Tang, W.J. Molecular basis of catalytic chamber-assisted unfolding and cleavage of human insulin by human insulin-degrading enzyme (2009), J. Biol. Chem., 284, 14177-14188.
[Ralat 2009] Ralat, L.A.; Ren, M.; Schilling, A.B.; Tang, W.J. Protective role of Cys-178 against the inactivation and oligomerization of human insulin-degrading enzyme by oxidation and nitrosylation (2009), J. Biol. Chem., 284, 34005-34018.
[Guo 2010] Guo, Q.; Manolopoulou, M.; Bian, Y.; Schilling, A.B.; Tang, W.J. Molecular basis for the recognition and cleavages of IGF-II, TGF-alpha, and amylin by human insulin-degrading enzyme (2010), J. Mol. Biol., 395, 430-443.
[Bernstein 2009] Bernstein, H.G.; Ernst, T.; Lendeckel, U.; Bukowska, A.; Ansorge, S.; Stauch, R.; Have, S.T.; Steiner, J.; Dobrowolny, H.; Bogerts, B. Reduced neuronal expression of insulin-degrading enzyme in the dorsolateral prefrontal cortex of patients with haloperidol-treated, chronic schizophrenia (2009), J. Psychiatr. Res., 43, 1095-1105.
[Lu 2009] Lu, X.; Huang, Y.; Liu, Y.; Wu, X.; Shi, X. Variants in the insulin-degrading enzyme gene are associated with metabolic syndrome in Chinese elders (2009), Metab. Clin. Exp., 58, 1465-1469.
[Cabrol 2009] Cabrol, C.; Huzarska, M.A.; Dinolfo, C.; Rodriguez, M.C.; Reinstatler, L.; Ni, J.; Yeh, L.A.; Cuny, G.D.; Stein, R.L.; Selkoe, D.J.; Leissring, M.A. Small-molecule activators of insulin-degrading enzyme discovered through high-throughput compound screening (2009), PLoS ONE, 4, e5274.
[Carrasquillo 2010] Carrasquillo, M.M.; Belbin, O.; Zou, F.; Allen, M.; Ertekin-Taner, N.; Ansari, M.; Wilcox, S.L.; Kashino, M.R.; Ma, L.; Younkin, L.H.; Younkin, S.G.; Younkin, C.S.; Dincman, T.A.; Howard, M.E.; Howell, C.C.; Stanton, C.M.; Watson, C.M.; Crump, M.; Vitart, V.; Hayward, C.; Hastie, N.D.; Rudan, I.; Campbell, H.; , P. Concordant association of insulin degrading enzyme gene (IDE) variants with IDE mRNA, Abeta, and Alzheimers disease (2010), PLoS ONE, 5, e8764.
[Zhang 2010] Zhang, W.J.; Luo, X.; Guo, Z.Y. In vitro degradation of insulin-like peptide 3 by insulin-degrading enzyme (2010), Protein J., 29, 93-98.
[Hulse 2009] Hulse, R.E.; Ralat, L.A.; Wei-Jen, T. Structure, function, and regulation of insulin-degrading enzyme (2009), Vitam. Horm., 80, 635-648.
[Song 2011] Song, E.; Rodgers, D.; Hersh, L. Mixed dimers of insulin-degrading enzyme reveal a cis activation mechanism (2011), J. Biol. Chem., 286, 13853-13858.
[Ralat 2011a] Ralat, L.A.; Guo, Q.; Ren, M.; Funke, T.; Dickey, D.M.; Potter, L.R.; Tang, W.J. Insulin-degrading enzyme modulates the natriuretic peptide-mediated signaling response (2011), J. Biol. Chem., 286, 4670-4679.
[Bora 2010b] Bora, R.; Ozbil, M.; Prabhakar, R. Elucidation of insulin degrading enzyme catalyzed site specific hydrolytic cleavage of amyloid beta peptide: A comparative density functional theory study (2010), J. Biol. Inorg. Chem., 15, 485-495.
[Ralat 2011b] Ralat, L.A.; Kalas, V.; Zheng, Z.; Goldman, R.D.; Sosnick, T.R.; Tang, W.J. Ubiquitin is a novel substrate for human insulin-degrading enzyme (2011), J. Mol. Biol., 406, 454-466.
[Kummer 2012] Kummer, M.P.; Huelsmann, C.; Hermes, M.; Axt, D.; Heneka, M.T. Nitric Oxide Decreases the Enzymatic Activity of Insulin Degrading Enzyme in APP/PS1 Mice (2012), J. Neuroimmune Pharmacol., 7, 165-172.
[Grasso 2015a] Grasso, G.; Satriano, C.; Milardi, D. A neglected modulator of insulin-degrading enzyme activity and conformation: The pH (2015), Biophys. Chem., 203-204, 33-40.
[Charton 2014] Charton, J.; Gauriot, M.; Totobenazara, J.; Hennuyer, N.; Dumont, J.; Bosc, D.; Marechal, X.; Elbakali, J.; Herledan, A.; Wen, X.; Ronco, C.; Gras-Masse, H.; Heninot, A.; Pottiez, V.; Landry, V.; Staels, B.; Liang, W.; Leroux, F.; Tang, W.; Deprez, B.; De Structure-activity relationships of imidazole-derived 2-[N -carbamoylmethyl-alkylamino]acetic acids, dual binders of human insulin-degrading enzyme (2014), Eur. J. Med. Chem., 90, 547-567.
[Tundo 2013] Tundo, G.; Sbardella, D.; Ciaccio, C.; Bianculli, A.; Orlandi, A.; Desimio, M.; Arcuri, G.; Coletta, M.; Marini, S. Insulin-degrading enzyme (IDE): A novel heat shock-like protein (2013), J. Biol. Chem., 288, 2281-2289.
[Abdul-Hay 2012] Abdul-Hay, S.O.; Sahara, T.; McBride, M.; Kang, D.; Leissring, M.A. Identification of BACE2 as an avid beta-amyloid-degrading protease (2012), Mol. Neurodegener., 7, 46.
[McCord 2013] McCord, L.; Liang, W.; Dowdell, E.; Kalas, V.; Hoey, R.; Koide, A.; Koide, S.; Tang, W. Conformational states and recognition of amyloidogenic peptides of human insulin-degrading enzyme (2013), Proc. Natl. Acad. Sci. USA, 110, 13827-13832.
[Krasinski 2018] Krasinski, C.A.; Ivancic, V.A.; Zheng, Q.; Spratt, D.E.; Lazo, N.D. Resveratrol sustains insulin-degrading enzyme activity toward Abeta42 (2018), ACS Omega, 3, 13275-13282 .
[Sharma 2015] Sharma, S.K.; Chorell, E.; Wittung-Stafshede, P. Insulin-degrading enzyme is activated by the C-terminus of alpha-synuclein (2015), Biochem. Biophys. Res. Commun., 466, 192-195 .
[Kurochkin 2017] Kurochkin, I.V.; Guarnera, E.; Wong, J.H.; Eisenhaber, F.; Berezovsky, I.N. Toward allosterically increased catalytic activity of insulin-degrading enzyme against amyloid peptides (2017), Biochemistry, 56, 228-239 .
[Stefanidis 2018] Stefanidis, L.; Fusco, N.D.; Cooper, S.E.; Smith-Carpenter, J.E.; Alper, B.J. Molecular determinants of substrate specificity in human insulin-degrading enzyme (2018), Biochemistry, 57, 4903-4914 .
[Hubin 2016] Hubin, E.; Cioffi, F.; Rozenski, J.; van Nuland, N.A.; Broersen, K. Characterization of insulin-degrading enzyme-mediated cleavage of Abeta in distinct aggregation states (2016), Biochim. Biophys. Acta, 1860, 1281-1290 .
[Ivancic 2018] Ivancic, V.A.; Krasinski, C.A.; Zheng, Q.; Meservier, R.J.; Spratt, D.E.; Lazo, N.D. Enzyme kinetics from circular dichroism of insulin reveals mechanistic insights into the regulation of insulin-degrading enzyme (2018), Biosci. Rep., 38, BSR20181416 .
[Grasso 2015b] Grasso, G.; Lanza, V.; Malgieri, G.; Fattorusso, R.; Pietropaolo, A.; Rizzarelli, E.; Milardi, D. The insulin degrading enzyme activates ubiquitin and promotes the formation of K48 and K63 diubiquitin (2015), Chem. Commun. (Camb.), 51, 15724-15727 .
[Zhang 2018] Zhang, H.; Liu, D.; Huang, H.; Zhao, Y.; Zhou, H. Characteristics of insulin-degrading enzyme in Alzheimers Disease a meta-analysis (2018), Curr. Alzheimer Res., 15, 610-617 .
[Tundo 2016] Tundo, G.R.; Di Muzio, E.; Ciaccio, C.; Sbardella, D.; Di Pierro, D.; Polticelli, F.; Coletta, M.; Marini, S. Multiple allosteric sites are involved in the modulation of insulin-degrading-enzyme activity by somatostatin (2016), FEBS J., 283, 3755-3770 .
[Durham 2015] Durham, T.B.; Toth, J.L.; Klimkowski, V.J.; Cao, J.X.; Siesky, A.M.; Alexander-Chacko, J.; Wu, G.Y.; Dixon, J.T.; McGee, J.E.; Wang, Y.; Guo, S.Y.; Cavitt, R.N.; Schindler, J.; Thibodeaux, S.J.; Calvert, N.A.; Coghlan, M.J.; Sindelar, D.K.; Christe, M.; Kiselyov, V.V.; Michael, M.D.; Sloop, K.W. Dual exosite-binding inhibitors of insulin-degrading enzyme challenge its role as the primary mediator of insulin clearance in vivo (2015), J. Biol. Chem., 290, 20044-20059 .
[Maianti 2019] Maianti, J.P.; Tan, G.A.; Vetere, A.; Welsh, A.J.; Wagner, B.K.; Seeliger, M.A.; Liu, D.R. Substrate-selective inhibitors that reprogram the activity of insulin-degrading enzyme (2019), Nat. Chem. Biol., 15, 565-574 .
[Smith-Carpenter 2018] Smith-Carpenter, J.E.; Alper, B.J. Functional requirement for human pitrilysin metallopeptidase 1 arginine 183, mutated in amyloidogenic neuropathy (2018), Protein Sci., 27, 861-873 .